Protein: STK26 (serine/threonine kinase 26)
Species: Homo sapiens
Database: PhosphoSitePlus regulatory sites
Protein type: EC 2.7.11.1; KINASE; Kinase, protein; Protein kinase, STE; Protein kinase, Ser/Thr (non-receptor)
UniProt: Q9P289

Modified sites with a known effect (3):
- T178 phosphorylation: DTQIKRNtFVGTPFW | domain Pkinase | function: intracellular localization | process: cytoskeletal reorganization | PMID 19386264
- T327 phosphorylation: THPEWSFtTVRKKPD | function: molecular association, regulation | process: carcinogenesis, induced; cell motility, induced | protein binding: MOB1A (induced) | PMID 30072378
- T328 phosphorylation: HPEWSFTtVRKKPDP | function: molecular association, regulation | process: carcinogenesis, induced; cell motility, induced | protein binding: MOB1A (induced) | PMID 30072378
